Type: protein
Organism: Homo sapiens

Targets:
[this protein] up-regulates Differentiation (phenotype) (indirect). PMID 23993924
[this protein] is a component of [this protein]/SMAD4 (complex). PMID 9442019, PMID 20957627
[this protein] up-regulates SMAD4 by phosphorylation. PMID 20957627
[this protein] up-regulates the quantity of GADD45G by transcriptional regulation. PMID 22219353
[this protein] up-regulates the quantity of GATA3 by transcriptional regulation. PMID 22219353
[this protein] up-regulates the quantity of HAND1 by transcriptional regulation. PMID 22219353
[this protein] up-regulates the quantity of SATB2 by transcriptional regulation. PMID 22219353
[this protein] up-regulates the quantity of SMAD6 by transcriptional regulation. PMID 22219353

Regulator: SMAD5
Identifier: Q99717
Protein name: SMAD family member 5